MNXR185507: reaction in the MetaNetX namespace

Reaction: Reduced flavin (MNXM728242) + O2 (MNXM735438) + N-hydroxy-L-trihomomethionine (MNXM736769) = Flavin (MNXM729101) + N,N-dihydroxy-L-trihomomethionine (MNXM736693) + H2O (WATER)
Not balanced or not checked.
Compounds:
- Reduced flavin (MNXM728242; seedM:cpd21035), C12H11N4O2*, charge 0, SMILES [*]N1C2=CC(C)=C(C)C=C2NC2C(=O)NC(=O)N=C21
- O2 (MNXM735438; chebi:15379), O2, charge 0, SMILES O=O
- N-hydroxy-L-trihomomethionine (MNXM736769; chebi:134666), C8H16NO3S, charge -1, SMILES CSCCCCC[C@H](NO)C(=O)[O-]
- Flavin (MNXM729101; seedM:cpd11630), C12H9N4O2*, charge 0, SMILES [*]N1C2=CC(C)=C(C)C=C2N=C2C(=O)NC(=O)N=C21
- N,N-dihydroxy-L-trihomomethionine (MNXM736693; chebi:134667), C8H16NO4S, charge -1, SMILES CSCCCCC[C@@H](C(=O)[O-])N(O)O
- H2O (WATER; mnx:WATER), H2O, charge 0, SMILES [H]O[H]

The same reaction in each source database:
- ModelSEED rxn44054: O2 + Reduced flavin + N-hydroxytrihomomethionine = H2O + H+ + Flavin + N, N-dihydroxytrihomomethionine
